Ligand: CLEC11A
Organism: Homo sapiens
Protein name: C-type lectin domain family 11 member A

Receptors in cell-cell communication lists:
1. KIT (Mast/stem cell growth factor receptor Kit): listed by EMBRACE (via LIANA), NicheNet v1, NicheNet v2, OmniPath ligrecextra, Pavlicev 2017, Ramilowski 2015, iTALK; putative
2. ITGA10 (Integrin alpha-10): listed by ConnectomeDB2025, LIANA consensus, NicheNet v2, connectomeDB2020; secreted ligand; PMID 30632962
3. ITGA11 (Integrin alpha-11): listed by ConnectomeDB2025, LIANA consensus, NicheNet v2, connectomeDB2020; secreted ligand; PMID 30632962
4. ITGB1 (Integrin beta-1): listed by ConnectomeDB2025, LIANA consensus, NicheNet v2, connectomeDB2020; secreted ligand; PMID 30632962
5. TRAF2 (TNF receptor-associated factor 2): listed by NicheNet v1; predicted